Hydrogen sulfide biosynthesis in Cenarchaeum symbiosum (strain A)

Class: Sulfur metabolism

Sub-pathway: sulfite from sulfate
Step 1 of 3: Sulfate adenylyltransferase, gene sat (CENSYa_1904), UniProt A0RYU6, EC 2.7.7.4
  sulfate + ATP + H(+) = adenosine 5'-phosphosulfate + diphosphate [RHEA:18133]
  Evidence for the pathway: by sequence model
